Organism: Homo sapiens
Source: DisGeNet, disease

Members (12):
EIF2AK1, EPO, G6PD, GCLC, GPI, GSR, HMOX1, IFNA2, ITPA, SLC4A1, SPTB, TPI1

Category: Anemia, Microangiopathic